Pathway figure: Synthesis pathway of an intermediate of Compound C199 adapted from reference
Paper: PROTACs in cancer therapy: targeted degradation of GPX4, PARP and epigenetic regulators. Sunny Periyasamy, et al. J Enzyme Inhib Med Chem. 2026 Mar 26;41(1). PMC13084866, S15

Caption: Synthesis pathway of an intermediate of Compound C199 adapted from reference.317
